MNXR112785: reaction in the MetaNetX namespace

Reaction: 9,14-Decaketide intermediate 1 = Tetracenomycin-F2 + Acyl-carrier protein
Not balanced or not checked.
Compounds:
- 9,14-Decaketide intermediate 1 (MNXM10468; chebi:81683), C20H17O8S*, charge 0, SMILES [*]SC(=O)CC(=O)CC(=O)CC1=CC2=CC(O)=CC(O)=C2C(O)=C1C(=O)CC(C)=O
- Tetracenomycin-F2 (MNXM1372099; chebi:198329), C20H16O8, charge 0, SMILES CC(=O)C1=C(/C=C(/O)CC(=O)O)C=C2C=C3C=C(O)C=C(O)C3=C(O)C2=C1O
- Acyl-carrier protein (MNXM740694; keggC:C00229), H4S*, charge 0, SMILES [H]S[*]([H])([H])[H]

The same reaction in each source database:
- KEGG R09355: 9,14-Decaketide intermediate 1 <=> Tetracenomycin F2 + Acyl-carrier protein
